EC 1.14.13.69: alkene monooxygenase (BRENDA) (part 2 of 2)

Protein in Nocardioides sp. JS614 / ATCC BAA-499: gene etnC [Mattes 2007]; gene etnC encoding the alpha-subunit [Taylor 2010]
Natural substrates and products in Nocardioides sp. JS614 / ATCC BAA-499: ethene + NADH + H+ + O2 -> ? [Mattes 2007]; alkene monooxygenase and epoxyalkane:coenzyme M transferase are the initial enzymes of vinyl chloride and ethene biodegradation in strain JS614 [Mattes 2007]; vinyl chloride + NADH + H+ + O2 -> ? [Mattes 2007]; ethene and propene are transformed by ethene-grown and propene-grown/EtO-induced JS614 to ethene oxide and propene oxide, respectively [Taylor 2010]

Protein in Mycolicibacterium chubuense NBB4: studied in [McCarl 2018]
Natural substrates and products in Mycolicibacterium chubuense NBB4: ethene + NADH + H+ + O2 -> oxirane + NAD+ + H2O [McCarl 2018]; propene + NADH + H+ + O2 -> 1,2-epoxypropane + NAD+ + H2O [McCarl 2018]
Substrates and products in Mycolicibacterium chubuense NBB4: EtnABCD is specialized for the oxidation of gaseous alkenes (C2 to C4), and its activity is much lower on liquid alkenes (C5 to C8), substrate specificity, overview. Cyclopentene and styrene are poor substrates [McCarl 2018]; PmoABCD is specialized for the oxidation of gaseous alkenes (C2 to C4), and its activity is much lower on liquid alkenes (C5 to C8), substrate specificity, overview. Cyclopentene is a poor substrate [McCarl 2018]; propene + NADH + H+ + O2 -> 1,2-epoxypropane + NAD+ + H2O (best substrate) [McCarl 2018]

Protein in Gordonia rubripertincta B-276: B-276 [Gallagher 1999, Gallagher 1997, Saeki 1999]
Natural substrates and products in Gordonia rubripertincta B-276: propene + NADH + H+ + O2 -> 1,2-epoxypropane + NAD+ + H2O (constitutive enzyme) [Gallagher 1997]
Substrates and products in Gordonia rubripertincta B-276: propene + NADH + H+ + O2 -> 1,2-epoxypropane + NAD+ + H2O [Gallagher 1999, Gallagher 1997, Saeki 1999]; trichloroethylene + NADH + H+ + O2 -> 2,2,3-trichlorooxirane + NAD+ + H2O [Saeki 1999]

Protein in Nocardioides sp. JS614: studied in [Chuang 2010]
Molecular weight in Nocardioides sp. JS614: 58000 Da (SDS-PAGE) [Chuang 2010]
Names used in Nocardioides sp. JS614: alkene monooxygenase [Chuang 2010]; EtnC [Chuang 2010]

Protein in Mycolicibacterium aurum: multi-component enzyme; L1 [Hartmans 1991]
Substrates and products in Mycolicibacterium aurum: propene + NADH + H+ + O2 -> 1,2-epoxypropane + NAD+ + H2O [Hartmans 1991]
Subunits in Mycolicibacterium aurum: multi-component enzyme [Hartmans 1991]

Protein in Trametes hirsuta: studied in [Lara 2009]
Natural substrates and products in Trametes hirsuta: alternative alkene cleavage mechanism by incorporating 2 oxygen atoms of different oxygen molecules [Lara 2009]
Names used in Trametes hirsuta: alkene monooxygenase [Lara 2009]

Protein in Mycobacterium sp. E20: E20 [Habets-Cruetzen 1985]
Substrates and products in Mycobacterium sp. E20: propene + NADH + H+ + O2 -> 1,2-epoxypropane + NAD+ + H2O [Habets-Cruetzen 1985]

Protein in Mycobacterium sp. E3: E3 [Habets-Cruetzen 1985, Hartmans 1991]
Substrates and products in Mycobacterium sp. E3: propene + NADH + H+ + O2 -> 1,2-epoxypropane + NAD+ + H2O [Habets-Cruetzen 1985, Hartmans 1991]

Protein in Rhodococcus ruber: P-IV-B-11 and P-V-B-171 [Saeki 1999]
Substrates and products in Rhodococcus ruber: propene + NADH + H+ + O2 -> 1,2-epoxypropane + NAD+ + H2O [Saeki 1999]

Protein in Mycolicibacterium aurum L1: L1 [Hartmans 1991]
Substrates and products in Mycolicibacterium aurum L1: propene + NADH + H+ + O2 -> 1,2-epoxypropane + NAD+ + H2O [Hartmans 1991]

References:
[Habets-Cruetzen 1985] Habets-Cruetzen, A.Q.H.; De Bont, J.A.M. Inactivation of alkene oxidation by epoxides in alkene- and alkane-grown bacteria (1985), Appl. Microbiol. Biotechnol., 22, 428-433.
[Gallagher 1999] Gallagher, S.C.; Cammack, R.; Dalton, H. Electron transfer reactions in the alkene mono-oxygenase complex from Nocardia corallina B-276 (1999), Biochem. J., 339, 79-85.
[Gallagher 1997] Gallagher, S.C.; Cammack, R.; Dalton, H. Alkene monooxygenase from Nocardia corallina B-276 is a member of the class of dinuclear iron proteins capable of stereospecific epoxygenation reactions (1997), Eur. J. Biochem., 247, 635-641.
[Saeki 1999] Saeki, H.; Akira, M.; Furuhashi, K.; Averhoff, B.; Gottschalk, G. Degradation of trichloroethene by a linear-plasmid-encoded alkene monooxygenase in Rhodococcus corallinus (Nocardia corallina) B-276 (1999), Microbiology, 145, 1721-1730.
[Hartmans 1991] Hartmans, S.; Weber, F.J.; Somhorst, D.P.M.; De Bont, J.A.M. Alkene monooxygenase from Mycobacterium: a multicomponent enzyme (1991), J. Gen. Microbiol., 137, 2555-2560.
[Mattes 2007] Mattes, T.E.; Coleman, N.V.; Chuang, A.S.; Rogers, A.J.; Spain, J.C.; Gossett, J.M. Mechanism controlling the extended lag period associated with vinyl chloride starvation in Nocardioides sp. strain JS614 (2007), Arch. Microbiol., 187, 217-226.
[Lara 2009] Lara, M.; Mutti, F.; Glueck, S.; Kroutil, W. Oxidative enzymatic alkene cleavage: Indications for a nonclassical enzyme mechanism (2009), J. Am. Chem. Soc., 131, 5368-5369.
[Chuang 2010] Chuang, A.; Jin, Y.; Schmidt, L.; Li, Y.; Fogel, S.; Smoler, D.; Mattes, T. Proteomic analysis of ethene-enriched groundwater microcosms from a vinyl chloride-contaminated site (2010), Environ. Sci. Technol., 44, 1594-1601.
[Taylor 2010] Taylor, A.E.; Arp, D.J.; Bottomley, P.J.; Semprini, L. Extending the alkene substrate range of vinyl chloride utilizing Nocardioides sp. strain JS614 with ethene oxide (2010), Appl. Microbiol. Biotechnol., 87, 2293-2302.
[McCarl 2018] McCarl, V.; Somerville, M.V.; Ly, M.A.; Henry, R.; Liew, E.F.; Wilson, N.L.; Holmes, A.J.; Coleman, N.V. Heterologous expression of Mycobacterium alkene monooxygenases in Gram-positive and Gram-negative bacterial hosts (2018), Appl. Environ. Microbiol., 84, e00397-18 .